Regulation of Inflammation in Cancer by Eicosanoids
Regulation of Inflammation in Cancer by Eicosanoids. Emily R. Greene, et al. Prostaglandins Other Lipid Mediat. ;96(0):27-36. PMC4051344, F1A

Arachidonic acid is metabolized by distinct enzymatic systems initiated by cyclooxygenase (COX 1 and 2), lipoxygenases (5-LOX and 15-LOX), and cytochrome (CYP) P450s. Schematic overview of major mediators and their metabolites (blue); enzymes (black, boxed), biological role (green). Inhibitors (red ovals). HETE, Hydroxyeicosatetraenoic acids; EETs, epoxyeicosatrienoic acids; CYP, cytochrome P450 enzymes. The sEH inhibitor (soluble epoxide hydrolase inhibitors) increase EET levels hence act as agonist of the EET pathway. PGE2, prostaglandin E2; PGI2, prostacyclin; LXA4, lipoxin A4; LTA4, leukotriene A4; 15-epi-LXA4, aspirin-triggered lipoxin A4; DHET, dihydroxyeicosatrienoic acid;15-PDGH, 15-hydroxyprostaglandin dehydrogenase.

Text mining of the figure suggests these Homo sapiens genes: ALOX5, COX10, COX17, PGD, COX7B, LTB, COX8A, COX6B2, COX7A2, COX11, COX4I1, COX6B1, COX6A2, LTA, COX4I2, COX7B2, COX7A1, COX6A1, COX15, COX5A, LOX, COX5B, PPIH, COX8C
